Substance P binding to NK1 receptor triggers phospholipase C-activating G protein-coupled receptor signaling (Human)
GO-CAM causal activity model. Organism: Homo sapiens.
Gene products: GNAQ, TAC1, TACR1

Steps, upstream to downstream:
1. receptor ligand activity, enabled by TAC1 [PMID 1718267]
   input: TACR1 [PMID 1718267]
   occurs in: extracellular region [GO_REF:0000024]
   part of: phospholipase C-activating tachykinin receptor signaling pathway [GO_REF:0000024, PMID 11279104]
   directly positively regulates (+) step 2 (TACR1 substance P receptor activity) [PMID 11279104]

2. substance P receptor activity, enabled by TACR1 [PMID 1718267]
   input: GNAQ [PMID 11279104]
   occurs in: plasma membrane [PMID 37968728]
   part of: phospholipase C-activating tachykinin receptor signaling pathway [PMID 11279104, PMID 1718267]
   directly positively regulates (+) step 3 (GNAQ G protein activity) [PMID 9654151]

3. G protein activity, enabled by GNAQ [PMID 37991948]
   occurs in: plasma membrane [PMID 19001095]
   part of: phospholipase C-activating tachykinin receptor signaling pathway [PMID 1718267]